Differential proteome analysis under drug treatment

Organism: Plasmodium falciparum 3D7
Source: Malaria Parasite Metabolic Pathways (MPMP)

Proteins in the map:
- PF3D7_0306000: cytochrome b-c1 complex subunit 8, putative
- PF3D7_1335700: conserved oligomeric golgi complex subunit 3, putative
- PF3D7_1422500: ERAD-associated E3 ubiquitin-protein ligase HRD1
- PF3D7_1251300: thymidylate kinase
- PF3D7_0217900: thioesterase/thiol ester dehydrase-isomerase, putative
- PF3D7_0525100: acyl-CoA synthetase
- PF3D7_0619000: fpl domain-containing protein, putative
- PF3D7_1011400: proteasome subunit beta type-5
- PF3D7_1113400: ubiquitin domain-containing protein DSK2, putative
- PF3D7_0919900: regulator of chromosome condensation, putative
- PF3D7_0609000: nucleoporin nup637, putative
- PF3D7_1105000
- PF3D7_1426200: protein arginine N-methyltransferase 1
- PF3D7_1004000: 60S ribosomal protein L13, putative
- PF3D7_0610400: histone H3
- PF3D7_0422000: steroid dehydrogenase, putative
- PF3D7_1231100: ras-related protein Rab-2
- PF3D7_0804800: peptidyl-prolyl cis-trans isomerase
- PF3D7_1206000: shewanella-like protein phosphatase 2
- PF3D7_0312800: 60S ribosomal protein L26, putative
- PF3D7_1249800
- PF3D7_1341200: 60S ribosomal protein L18, putative
- PF3D7_0618300
- PF3D7_0709700: monoglyceride lipase
- PF3D7_0523000
- PF3D7_0320800: ATP-dependent RNA helicase DDX6
- PF3D7_0518300: proteasome subunit beta type-1, putative
- PF3D7_1368100: 26S proteasome regulatory subunit RPN11, putative
- PF3D7_0407800
- PF3D7_1137300: Clptm1 domain-containing protein, putative
- PF3D7_1459400: conserved Plasmodium protein, unknown function
- PF3D7_0321400: pseudo protein kinase 1, putative
- PF3D7_0422700
- PF3D7_1104200: chromatin remodeling protein
- PF3D7_0807600: conserved Plasmodium protein, unknown function
- PF3D7_0316500: kinetochore protein NUF2, putative
- PF3D7_0711500
- PF3D7_1347200: nucleoside transporter 1, NT1
- PF3D7_1214900: conserved Plasmodium membrane protein, unknown function
- PF3D7_1141300: apical polar ring protein apr1, putative
- PF3D7_1232200: dihydrolipoyl dehydrogenase, mitochondrial
- PF3D7_0506900: rhomboid protease ROM4
- PF3D7_1318800: translocation protein SEC63
- PF3D7_0320300
- PF3D7_1424400: 60S ribosomal protein L7-3, putative
- PF3D7_1233600: asparagine and aspartate rich protein 1
- PF3D7_1211700: DNA replication licensing factor MCM5, putative
- PF3D7_1335400: reticulocyte binding protein 2 homologue a
- PF3D7_1229400: macrophage migration inhibitory factor
- PF3D7_0923900: polyadenylate-binding protein 2, putative
- PF3D7_0904800: replication protein A1, small fragment
- PF3D7_1361600: Fe-S assembly protein iscx, putative
- PF3D7_0815800: vacuolar protein sorting-associated protein 9, putative
- PF3D7_1133800: RNA (uracil-5-)methyltransferase, putative
- PF3D7_0905900: coatomer subunit beta, putative
- PF3D7_0308600: pre-mRNA-processing factor 19, putative
- PF3D7_0606800: VFT protein
- PF3D7_0717700: serine--tRNA ligase, putative
- PF3D7_1426100: transcription factor btf3, putative
- PF3D7_1002700: conserved Plasmodium protein, unknown function
- PF3D7_1235300: CCR4-NOT transcription complex subunit 4, putative
- PF3D7_0309300: N2227-like protein, putative
- PF3D7_0612700: 6-cysteine protein p12
- PF3D7_1138500: protein phosphatase 2C protein phosphatase PPM2
- PF3D7_0617800: histone H2A
- PF3D7_1436000: glucose-6-phosphate isomerase
- PF3D7_0527100: ubiquitin-conjugating enzyme E2 13
- PF3D7_0423800
- PF3D7_1317800: 40S ribosomal protein S19
- PF3D7_1238100: calcyclin binding protein, putative
- PF3D7_0323000
- PF3D7_0618200
- PF3D7_0416500
- PF3D7_0214100: protein transport protein SEC31
- PF3D7_1017500: myosin essential light chain ELC
- PF3D7_1224000: GTP cyclohydrolase I
- PF3D7_1473700: nucleoporin NUP116/NSP116, putative
- PF3D7_0316700
- PF3D7_1142100
- PF3D7_0202500: early transcribed membrane protein 2
- PF3D7_0214900: rhoptry neck protein 6
- PF3D7_1227700
- PF3D7_1302100: gamete antigen 27/25
- PF3D7_0723800
- PF3D7_1124700: GrpE protein homolog, mitochondrial, putative
- PF3D7_0302900: exportin-1, putative
- PF3D7_0802000: glutamate dehydrogenase, putative
- PF3D7_0716800: eukaryotic translation initiation factor 3 subunit I, putative
- PF3D7_1312800: protein aap2, putative
- PF3D7_0217800: 40S ribosomal protein S26

Category: Drug > Mode of action
